MNXR122554: simazine hydrolase

Reaction: simazine + a reduced two electron carrier + O2 = deisopropylatrazine + acetaldehyde + Acceptor + H2O
Not balanced or not checked.

The same reaction in each source database:
- MetaCyc RXN-8935 (simazine hydrolase): simazine + dioxygen + a reduced two electron carrier => deethylsimazine + acetaldehyde + H2O + an oxidized electron carrier
- ModelSEED rxn43911 (simazine hydrolase): O2 + Simazine + Donor-H2 = H2O + Acetaldehyde + Deisopropylatrazine + Acceptor
